rhamnogalacturonan endolyase
KEGG ortholog K18197
Symbol: yesW
EC: 4.2.2.23

Functional classification
* KEGG Orthology (KO) > Not Included in Pathway or Brite > Unclassified: metabolism > Enzymes with EC numbers
* Enzymes > 4. Lyases > 4.2  Carbon-oxygen lyases > 4.2.2  Acting on polysaccharides > 4.2.2.23  rhamnogalacturonan endolyase

Genes in model organisms
* Bacillus subtilis subsp. subtilis 168: yesW

Cross-references
* CAZy: PL11

References
* Ochiai A et al. Plant cell wall degradation by saprophytic Bacillus subtilis strains: gene clusters responsible for rhamnogalacturonan depolymerization. Appl Environ Microbiol 73:3803-13 (2007) PMID:17449691
